Caption: Simplified pathway of glycogen synthesis and degradation.
Paper: Glycogen storage diseases: New perspectives. Hasan Özen. World J Gastroenterol. 2007 May 14;13(18):2541-2553. PMC4146814, Figure 1
Pathway figure: Simplified pathway of glycogen synthesis and degradation
